Automatic matches of the figure's words to Homo sapiens gene names (unchecked): BTLA, CD28, ZAP70, PVR, ITK, CD226, TIGIT, CD47, MTOR, SIRPA, CXCL9, APC, CD24, IRF8, HOXA10, IFNG, CSF1R, IL10, CSF1

Caption: Immune cell-specific roles of SHP2. (A) SHP2 in T lymphocytes. SHP2 is recruited by various immunosuppressive receptors like PD-1, CTLA-4, BTLA, TIGIT, etc. The immunosuppressive effects of SHP2 via PD-1 involve (1): direct inhibition of the PI3K-AKT signaling pathway (2); dephosphorylation of ZAP70, indirect inhibition of PI3K-AKT and RAS-ERK pathways (3); dephosphorylation of CD28 to indirectly inhibit the PI3K-AKT pathway (4); For CTLA-4, cytoplasmic SHP2 antagonizes CD28 positive signals, playing a tumor-promoting role (5); PD-1 disrupts CD226 activation through distinct mechanisms when converging with TIGIT (6); SHP2 dephosphorylates ITK downstream of PD-1, inhibiting T cell function. Downstream signaling of SHP2 recruited by BTLA remains unclear. (B) SHP2 in myeloid cells/macrophages. SHP2 promotes tumor growth via TAMs through (1): binding to CSF-1-induced signaling complexes, enhancing macrophage proliferation and M2 polarization under CSF-1 stimulation (2); recruiting SIRPα or Siglec-10 receptors to reduce phagocytosis upon CD47 or CD24 stimulation (3); promoting macrophage proliferation via a macrophage/CXCL9-Th1 cell/IFN-γ feedback loop (4); dephosphorylating STAT downstream of IL-10 signaling, inhibiting anti-inflammatory factors, and exacerbating colitis-related colon cancer (5); attenuating GM-CSF-mediated phosphorylation of HOXA10 and IRF8
Paper: Tyrosine phosphatase PTPN11/SHP2 in solid tumors - bull’s eye for targeted therapy?. Xun Chen, et al. Front Immunol. 2024;15(NA). PMC10948527, F4
Pathway figure: Immune cell-specific roles of SHP2
